berkeleyone B (cpd40248) in ModelSEED biochemistry

formula C26H34O7, charge 0; SMILES C=C1[C@@]2(C)C[C@@H]3[C@](C)(CC=C4C(C)(C)OC(=O)CC[C@]43C)[C@]1(C(=O)OC)C(=O)[C@@](C)(O)C2=O; InChIKey IWYHWTWGKBGNTO-GSISZECUSA-N

Synonyms: rel-methyl (7aS,8R,10S,12R,13aS,13bS)-10-hydroxy-5,5,7a,10,12,13b-hexamethyl-14-methylidene-3,9,11-trioxo-1,2,3,7,7a,9,10,11,12,13,13a,13b-dodecahydro-8,12-methanocycloocta[3,4]benzo[1,2-c]oxepine-8(5H)-carboxylate

ChEBI 69025

Formed in:
- O2 + 2-Oxoglutarate + preaustinoid A1 => H2O + CO2 + Succinate + berkeleyone B (rxn55808)
Consumed in:
- O2 + 2-Oxoglutarate + berkeleyone B => H2O + CO2 + Succinate + berkeleydione (rxn55809)